MNXR103830: RE3224

Reaction: malonyl-CoA (MNXM1106093) + (9Z)-octadecenoyl-CoA (MNXM1364155) + H(+) (MNXM1) = CO2 (MNXM13) + 3-oxo-(11Z)-eicosenoyl-CoA (MNXM163188) + CoA (MNXM727276)
Mass and charge balanced.
Compounds:
- malonyl-CoA (MNXM1106093; chebi:57384), C24H33N7O19P3S, charge -5, SMILES CC(C)(COP(=O)([O-])OP(=O)([O-])OC[C@H]1O[C@@H](N2C=NC3=C2N=CN=C3N)[C@H](O)[C@@H]1OP(=O)([O-])[O-])[C@@H](O)C(=O)NCCC(=O)NCCSC(=O)CC(=O)[O-]
- (9Z)-octadecenoyl-CoA (MNXM1364155; chebi:57387), C39H64N7O17P3S, charge -4, SMILES CCCCCCCC/C=C\CCCCCCCC(=O)SCCNC(=O)CCNC(=O)[C@H](O)C(C)(C)COP(=O)([O-])OP(=O)([O-])OC[C@H]1O[C@@H](N2C=NC3=C2N=CN=C3N)[C@H](O)[C@@H]1OP(=O)([O-])[O-]
- H(+) (MNXM1; mnx:PROTON), H, charge 1, SMILES [H+]
- CO2 (MNXM13; chebi:16526), CO2, charge 0, SMILES O=C=O
- 3-oxo-(11Z)-eicosenoyl-CoA (MNXM163188; chebi:74011), C41H66N7O18P3S, charge -4, SMILES CCCCCCCC/C=C\CCCCCCCC(=O)CC(=O)SCCNC(=O)CCNC(=O)[C@H](O)C(C)(C)COP(=O)([O-])OP(=O)([O-])OC[C@H]1O[C@@H](N2C=NC3=C2N=CN=C3N)[C@H](O)[C@@H]1OP(=O)([O-])[O-]
- CoA (MNXM727276; chebi:57287), C21H32N7O16P3S, charge -4, SMILES CC(C)(COP(=O)([O-])OP(=O)([O-])OC[C@H]1O[C@@H](N2C=NC3=C2N=CN=C3N)[C@H](O)[C@@H]1OP(=O)([O-])[O-])[C@@H](O)C(=O)NCCC(=O)NCCS
EC numbers: 2.3.1.-; 2.3.1.199 (very-long-chain 3-oxoacyl-CoA synthase)

The same reaction in each source database:
- BiGG RE3224C (RE3224): CO2 CO2 + Coenzyme A + 3-oxo-11-cis-eicosenoyl-CoA = H+ + Malonyl CoA C24H33N7O19P3S + Octadecenoyl-CoA (n-C18:1CoA)
- BiGG RE3224R (RE3224): Coenzyme A + CO2 CO2 + 3-oxo-11-cis-eicosenoyl-CoA = H+ + Malonyl CoA C24H33N7O19P3S + Octadecenoyl-CoA (n-C18:1CoA)
- MetaCyc RXN-13322: malonyl-CoA + oleoyl-CoA + H+ => (11Z)-3-oxoicosa-11-enoyl-CoA + CO2 + coenzyme A
- Rhea 36511: (9Z)-octadecenoyl-CoA + malonyl-CoA + H(+) = 3-oxo-(11Z)-eicosenoyl-CoA + CO2 + CoA
- ModelSEED rxn23579 (3-oxo-(11Z)-icos-11-enoyl-CoA synthase; RXN-13322.c): H+ + Malonyl-CoA + cis-octadec-9-enoyl-coa = CoA + CO2 + 3-oxo-(11Z)-eicos-11-enoyl-CoA
- ModelSEED rxn23580 (3-oxo-(11Z)-icos-11-enoyl-CoA synthase; RXN-13322.v): H+ + Malonyl-CoA + cis-octadec-9-enoyl-coa = CoA + CO2 + 3-oxo-(11Z)-eicos-11-enoyl-CoA
- VMH RE3224C: h + Octadecenoyl-CoA (n-C18:1CoA) + Malonyl-CoA => Carbon dioxide + Coenzyme A + 3-oxo-11-cis-eicosenoyl-CoA
- VMH RE3224R: h + Malonyl-CoA + Octadecenoyl-CoA (n-C18:1CoA) => Carbon dioxide + Coenzyme A + 3-oxo-11-cis-eicosenoyl-CoA
